RPO21 (SGD:S000002299)
Organism: Saccharomyces cerevisiae S288C
Type: Gene Ontology causal activity model

Annotated activities:
- RPO21 has DNA binding [PMID 26945063]
- RPO21 acts in translesion synthesis [PMID 22405652]
- RPO21 acts in transcription by RNA polymerase II [PMID 3299050]
- RPO21 has zinc ion binding [PMID 30358795]
Other statements:
- RPO21 (contributes to DNA-directed RNA polymerase activity) [PMID 8288647]
- RPO21 (contributes to RNA-directed RNA polymerase activity) [PMID 18004386]
- RPO21 (located in cytoplasmic stress granule) [PMID 26777405]
- RPO21 (located in mitochondrion) [PMID 14576278]
- RPO21 (located in nucleus) [PMID 22842922]
- RPO21 (part of RNA polymerase II, core complex) [PMID 2183013]